Biosynthesis of surfactin in Bacillus velezensis FZB42

Organism: Bacillus velezensis FZB42 (NCBI taxon 326423)
Biosynthetic class: NRPS, Type I
Locus: AJ575642.1. Evidence linking the locus to the compound: Knock-out studies
Annotation: completeness complete, quality questionable.

Compounds
- surfactin: C52H91N7O13, 1021.6675 Da; SMILES [H][C@@]1(CCC(O)=O)NC(=O)CC(CCCCCCCCCCC)OC(=O)[C@]([H])(CC(C)C)NC(=O)[C@@]([H])(CC(C)C)NC(=O)[C@]([H])(CC(O)=O)NC(=O)[C@@]([H])(NC(=O)[C@@]([H])(CC(C)C)NC(=O)[C@]([H])(CC(C)C)NC1=O)C(C)C; bioactivity: antibacterial, surfactant; database ids npatlas:NPA018495, chemspider:391754

Assembly line
Module 1 on srfAA (NRPS type1): condensation (LCL) - adenylation selecting glutamic acid [Structure-based inference]
Module 2 on srfAA (NRPS type1): condensation (LCL) - adenylation selecting leucine [Structure-based inference]
Module 3 on srfAA (NRPS type1): condensation (DCL) - adenylation selecting leucine [Structure-based inference] - epimerase
Module 4 on srfAB (NRPS type1): condensation (LCL) - adenylation selecting valine [Structure-based inference]
Module 5 on srfAB (NRPS type1): condensation (LCL) - adenylation selecting aspartic acid [Structure-based inference]
Module 6 on srfAB (NRPS type1): condensation (DCL) - adenylation selecting leucine [Structure-based inference] - epimerase
Module 7 on srfAC (NRPS type1): condensation (LCL) - adenylation selecting leucine [Structure-based inference]

Genes, in cluster order
- yciC (CAE02619.1): YciC protein. predicted role: biosynthetic, additional
- yx01 (CAE02620.1): Yx01 protein. predicted role: biosynthetic, additional; domains ADH_N, ADH_zinc_N
- yckC (CAE02621.1): YckC protein
- yckD (CAE02622.1): YckD protein
- yckE (CAE02623.1): YckE protein
- nin (CAE02624.1): Nin
- nuc (CAE02625.1): NucA
- hxlB (CAE02626.1): HxlB protein
- hxlA (CAE02627.1): HxlA protein
- hxlR (CAE02628.1): transcriptional regulator. predicted role: regulatory
- xy02 (CAE02629.1): Xy02 protein
- srfAA (CAE02630.1): surfactin synthetase A. role: scaffold biosynthesis (shown by knock-out); domain order Condensation_Starter - AMP-binding - PCP - Condensation_LCL - AMP-binding - PCP - Condensation_LCL - AMP-binding - PCP - Epimerization - TIGR01720
- srfAB (CAE02631.1): surfactin synthetase B . role: scaffold biosynthesis; domain order NRPS-COM_Nterm - Condensation_DCL - AMP-binding - PCP - Condensation_LCL - AMP-binding - PCP - Condensation_LCL - AMP-binding - PCP - Epimerization - TIGR01720
- comS (CAE02632.1): competence protein S 
- srfAC (CAE02633.1): surfactin synthetase C . role: scaffold biosynthesis; domain order NRPS-COM_Nterm - Condensation_DCL - AMP-binding - PCP - Thioesterase
- srfAD (CAE02634.1): surfactin synthetase D. predicted role: biosynthetic, additional; domain order Thioesterase
- aat (CAE02635.1): amino transferase. predicted role: biosynthetic, additional; domain order Aminotran_1_2
- ycxc (CAE02636.1): transporter. role: transport
- ycxD (CAE02637.1): transcriptional regulator containing an aminotransferase domain. role: regulation; domain order Aminotran_1_2
- sfp (CAE02638.1): phosphopantetheinyl transferase involved in nonribosomal synthesis. role: activation / processing (shown by knock-out); domain order ACPS
- yczE (CAE02639.1): integral membrane protein involved in nonribosomal synthesis
- yckI (CAE02640.1): YckI protein. predicted role: transport
- yckJ (CAE02641.1): YckJ protein. predicted role: transport

References: PMID 14762003